iodobisphenol A
Homo sapiens, Comparative Toxicogenomics Database, MeSH C467540

Iodobisphenol A binds to protein:
- SHBG (PMID 11996937)
